a short-chain 2-methyl-3-oxoacyl-CoA (cpd44045) in ModelSEED biochemistry

formula C26H37N7O18P3RS, charge -4; SMILES *CC(=O)C(C)C(=O)SCCNC(=O)CCNC(=O)[C@H](O)C(C)(C)COP(=O)([O-])OP(=O)([O-])OC[C@H]1O[C@@H](n2cnc3c(N)ncnc32)[C@H](O)[C@@H]1OP(=O)([O-])[O-]

MetaCyc Short-Chain-2-Methyl-3-oxoacyl-CoAs

Formed in:
- Propionyl-CoA + Multi-methyl-branched acyl-CoA <=> CoA + a short-chain 2-methyl-3-oxoacyl-CoA (rxn59121)
- NAD + a short-chain (3S)-3-hydroxy-2-methylacyl-CoA <=> NADH + H+ + a short-chain 2-methyl-3-oxoacyl-CoA (rxn59524)